Pathway figure: PLP biosynthesis and salvage
Paper: The Role of YggS in Vitamin B6 Homeostasis in Salmonella enterica Is Informed by Heterologous Expression of Yeast SNZ3. Huong N. Vu, et al. J Bacteriol. 2020 Nov;202(22):e00383-20. PMC7585061, F1
Automatic matches of the figure's words to Homo sapiens gene names (unchecked): ALDH7A1, PNP, PLP1, PDXK

Caption: PLP biosynthesis and salvage. Organisms can synthesize PLP de novo using either the DXP-dependent pathway (representative pathway in S. enterica and E. coli) (A) or the DXP-independent pathway (representative pathway in S. cerevisiae and Bacillus subtilis) (B). Synthesis of PLP via the DXP-independent pathway involves a PLP synthase/glutaminase complex, designated as SNZp/SNOp in yeast and PdxS/PdxT in B. subtilis, respectively. (C) Some organisms have all or part of a salvage pathway (representative pathway in S. enterica and E. coli) to obtain PLP from the environment. DXP, deoxyxylulose 5-phosphate; E4P, erythrose-4-phosphate; AHAP, 3-amino-1-hydroxyacetone 1-phosphate; Gln, glutamine; G3P, glyceraldehyde-3-phosphate; R5P, ribose-5-phosphate; PL, pyridoxal; PN, pyridoxine; PM, pyridoxamine; PLP, pyridoxal 5′-phosphate; PNP, pyridoxine 5′-phosphate; PMP, pyridoxamine 5′-phosphate.
